Target: TLX3
Organism: Homo sapiens
Identifier: O43711
Protein name: T-cell leukemia homeobox protein 3

Regulation collected from pathway and interaction resources:
Binding partners, no direction known: ATP6V0D1 [HuRI, SPIKE; PMID 16713569]; TLE1 [HINT, Lit-BM-17; PMID 19250647, 20211142]

Intercellular roles and location: intracellular